# IFNL1
Organism: Homo sapiens
Identifier: Q8IU54
Protein name: Interferon lambda-1

Regulation collected from pathway and interaction resources:
FOXL2 (Forkhead box protein L2) activates IFNL1 [SPIKE; PMID 17360647]
NFKB1 complex induces transcription of IFNL1 [CytReg, ExTRI, NTNU.Curated; PMID 17785777, 19570999, 22058416, 22072783, 23405030, 24385435]
NFKB1+NFKB2 complex induces transcription of IFNL1 [CytReg, ExTRI, NTNU.Curated; PMID 17785777, 19570999, 22058416, 22072783, 23405030, 24385435]
NFKB1+REL complex induces transcription of IFNL1 [CytReg, ExTRI, NTNU.Curated; PMID 17785777, 19570999, 22058416, 22072783, 23405030, 24385435]
NFKB1+RELA complex induces transcription of IFNL1 [CytReg, ExTRI, NTNU.Curated; PMID 17785777, 19570999, 22058416, 22072783, 23405030, 24385435]
NFKB1+RELB complex induces transcription of IFNL1 [CytReg, ExTRI, NTNU.Curated; PMID 17785777, 19570999, 22058416, 22072783, 23405030, 24385435]
NFKB2 complex induces transcription of IFNL1 [CytReg, ExTRI, NTNU.Curated; PMID 17785777, 19570999, 22058416, 22072783, 23405030, 24385435]
NFKB2+REL complex induces transcription of IFNL1 [CytReg, ExTRI, NTNU.Curated; PMID 17785777, 19570999, 22058416, 22072783, 23405030, 24385435]
NFKB2+RELA complex induces transcription of IFNL1 [CytReg, ExTRI, NTNU.Curated; PMID 17785777, 19570999, 22058416, 22072783, 23405030, 24385435]
NFKB2+RELB complex induces transcription of IFNL1 [CytReg, ExTRI, NTNU.Curated; PMID 17785777, 19570999, 22058416, 22072783, 23405030, 24385435]
REL complex induces transcription of IFNL1 [CytReg, ExTRI, NTNU.Curated; PMID 17785777, 19570999, 22058416, 22072783, 23405030, 24385435]
RELA complex induces transcription of IFNL1 [CytReg, ExTRI, NTNU.Curated; PMID 17785777, 19570999, 22058416, 22072783, 23405030, 24385435]
RELA+RELB complex induces transcription of IFNL1 [CytReg, ExTRI, NTNU.Curated; PMID 17785777, 19570999, 22058416, 22072783, 23405030, 24385435]
RELB complex induces transcription of IFNL1 [CytReg, ExTRI, NTNU.Curated; PMID 17785777, 19570999, 22058416, 22072783, 23405030, 24385435]
REL+RELA complex induces transcription of IFNL1 [CytReg, ExTRI, NTNU.Curated; PMID 17785777, 19570999, 22058416, 22072783, 23405030, 24385435]
REL+RELB complex induces transcription of IFNL1 [CytReg, ExTRI, NTNU.Curated; PMID 17785777, 19570999, 22058416, 22072783, 23405030, 24385435]
IRF1 (Interferon regulatory factor 1) induces transcription of IFNL1 [CytReg, ExTRI, HOCOMOCO, IntAct, JASPAR, NTNU.Curated, DoRothEA confidence C; PMID 17785777, 22058416, 23405030]
IRF3 (Interferon regulatory factor 3) induces transcription of IFNL1 [CytReg, HOCOMOCO, JASPAR, TRRUST, DoRothEA confidence C; PMID 17785777, 19570999, 23405030]
IRF7 (Interferon regulatory factor 7) induces transcription of IFNL1 [CytReg, ExTRI, NTNU.Curated, TRRUST, DoRothEA confidence D; PMID 17785777, 19570999, 23405030]
NFKB1 (Nuclear factor NF-kappa-B p105 subunit) induces transcription of IFNL1 [CytReg, ExTRI, IntAct, NTNU.Curated, DoRothEA confidence D; PMID 17785777, 19570999, 22058416]
RELA (Transcription factor p65) induces transcription of IFNL1 [CytReg, ExTRI, IntAct, NTNU.Curated, DoRothEA confidence D; PMID 17785777, 19570999, 22058416]
PRDM1 (PR domain zinc finger protein 1) represses transcription of IFNL1 [ExTRI, IntAct, NTNU.Curated, DoRothEA confidence D; PMID 22058416, 24140069]
REL (Proto-oncogene c-Rel) induces transcription of IFNL1 [CytReg, ExTRI, IntAct, DoRothEA confidence D; PMID 19570999, 22058416]
ZEB1 (Zinc finger E-box-binding homeobox 1) represses transcription of IFNL1 [ExTRI, IntAct, NTNU.Curated, DoRothEA confidence D; PMID 22058416, 24140069]
IRF8 (Interferon regulatory factor 8) induces transcription of IFNL1 [CytReg; PMID 17785777]
NFKB2 (Nuclear factor NF-kappa-B p100 subunit) induces transcription of IFNL1 [CytReg, IntAct, DoRothEA confidence D; PMID 17785777]
RELB (Transcription factor RelB) represses transcription of IFNL1 [CytReg; PMID 17785777]
Transcription factors without a cited paper, each regulates transcription of IFNL1: FOXL2 [TFe, DoRothEA confidence A]

Intercellular roles and location: extracellular, ligand, secreted
SignaLink pathways: JAK/STAT